Indomethacin
Bos taurus, Comparative Toxicogenomics Database, MeSH D007213

Indomethacin results in increased expression of protein:
- TIMP4 (PMID 16514196)

Interactions in context:
- Indomethacin inhibits the reaction [ANFT binds to ALB protein] (PMID 2121382)
- Indomethacin inhibits the reaction [GNRH1 protein results in increased abundance of Dinoprostone] (PMID 16514196)
- Indomethacin inhibits the reaction [GNRH1 protein results in increased expression of PLAT mRNA] (PMID 16514196)
- Indomethacin inhibits the reaction [GNRH1 protein results in increased expression of SERPINB2 mRNA] (PMID 16514196)
- Indomethacin inhibits the reaction [Dinoprostone results in decreased susceptibility to [TNF protein co-treated with IFNG protein]] (PMID 18463360)
- Indomethacin inhibits the reaction [Dinoprost results in decreased susceptibility to [TNF protein co-treated with IFNG protein]] (PMID 18463360)
- Indomethacin inhibits the reaction [[[LPO protein co-treated with Hydrogen Peroxide] results in increased oxidation of Acrylonitrile] which results in increased chemical synthesis of Cyanides] (PMID 19825401)
- Indomethacin inhibits the reaction [TNF protein results in increased expression of MMP3 mRNA] (PMID 10336562)
- Indomethacin inhibits the reaction [TNF protein results in increased activity of PTGIS protein] (PMID 11165876)
- Indomethacin inhibits the reaction [TNF protein results in increased secretion of Dinoprostone] (PMID 17192516)
- Indomethacin inhibits the reaction [TNF protein results in increased secretion of Progesterone] (PMID 17192516)
